3-methyladenine
Anas platyrhynchos, Comparative Toxicogenomics Database, MeSH C025946

Interactions in context:
- 3-methyladenine promotes the reaction [[cadmium sulfate results in increased abundance of Cadmium] which results in increased expression of BAK1 mRNA] (PMID 32836151)
- 3-methyladenine promotes the reaction [[cadmium sulfate results in increased abundance of Cadmium] which results in increased expression of BAX mRNA] (PMID 32836151)
- 3-methyladenine promotes the reaction [[cadmium sulfate results in increased abundance of Cadmium] which results in decreased expression of BCL2 mRNA] (PMID 32836151)
- 3-methyladenine promotes the reaction [[cadmium sulfate results in increased abundance of Cadmium] which results in increased expression of and results in increased cleavage of CASP3 protein] (PMID 32836151)
- 3-methyladenine promotes the reaction [[cadmium sulfate results in increased abundance of Cadmium] which results in increased expression of CASP3 mRNA] (PMID 32836151)
- 3-methyladenine promotes the reaction [[cadmium sulfate results in increased abundance of Cadmium] which results in increased expression of CYCS mRNA] (PMID 32836151)
- 3-methyladenine inhibits the reaction [[cadmium sulfate results in increased abundance of Cadmium] which results in increased localization of and results in increased lipidation of MAP1LC3B protein] (PMID 32836151)
- 3-methyladenine inhibits the reaction [[cadmium sulfate results in increased abundance of Cadmium] which results in decreased expression of SQSTM1 protein] (PMID 32836151)

Effects on cell and tissue processes:
- 3-methyladenine promotes the reaction [[cadmium sulfate results in increased abundance of Cadmium] which results in increased negative regulation of mitochondrial membrane potential], in Kidney, Kidney Tubules, Epithelial Cells, Cells, Cultured (PMID 32836151)
- 3-methyladenine promotes the reaction [[cadmium sulfate results in increased abundance of Cadmium] which results in increased positive regulation of apoptotic process], in Kidney, Kidney Tubules, Epithelial Cells, Cells, Cultured (PMID 32836151)
- 3-methyladenine inhibits the reaction [[cadmium sulfate results in increased abundance of Cadmium] which results in increased positive regulation of autophagy], in Kidney, Kidney Tubules, Epithelial Cells, Cells, Cultured (PMID 32836151)
